Pathway: 7-cyano-7-deazaguanine biosynthesis
Organism: Salmonella schwarzengrund (strain CVM19633)

Class: Purine metabolism

Member: 7-cyano-7-deazaguanine synthase, gene queC (SeSA_A0514), UniProt B4TMD3, EC 6.3.4.20
  7-carboxy-7-carbaguanine + NH4(+) + 2 ATP => 7-cyano-7-carbaguanine + 2 AMP + 2 diphosphate + 2 H(+) [RHEA:27982]
  7-carboxy-7-carbaguanine + ATP + H(+) => 7-carboxyadenylyl-7-carbaguanine + diphosphate [RHEA:85175]
  7-carboxyadenylyl-7-carbaguanine + NH4(+) => 7-amido-7-carbaguanine + AMP + 2 H(+) [RHEA:85179]
  7-amido-7-carbaguanine + ATP => 7-iminomethyladenylyl-7-carbaguanine + diphosphate [RHEA:85183]
  7-iminomethyladenylyl-7-carbaguanine => 7-cyano-7-carbaguanine + AMP + H(+) [RHEA:85187]
  Cofactors: Zn(2+)
  Evidence for the pathway: by sequence model
